akt murine thymoma viral oncogene homolog 1 (RAC-alpha serine/threonine-protein kinase, AKT1, UniProt P31749)

Organism: Homo sapiens
EC: 2.7.11.1

Function
AKT1 is one of 3 closely related serine/threonine-protein kinases (AKT1, AKT2 and AKT3) called the AKT kinase, and which regulate many processes including metabolism, proliferation, cell survival, growth and angiogenesis. This is mediated through serine and/or threonine phosphorylation of a range of downstream substrates. Over 100 substrate candidates have been reported so far, but for most of them, no isoform specificity has been reported. AKT is responsible of the regulation of glucose uptake by mediating insulin-induced translocation of the SLC2A4/GLUT4 glucose transporter to the cell surface. Phosphorylation of PTPN1 at 'Ser-50' negatively modulates its phosphatase activity preventing dephosphorylation of the insulin receptor and the attenuation of insulin signaling. Phosphorylation of TBC1D4 triggers the binding of this effector to inhibitory 14-3-3 proteins, which is required for insulin-stimulated glucose transport. AKT regulates also the storage of glucose in the form of glycogen by phosphorylating GSK3A at 'Ser-21' and GSK3B at 'Ser-9', resulting in inhibition of its kinase activity. Phosphorylation of GSK3 isoforms by AKT is also thought to be one mechanism by which cell proliferation is driven. AKT regulates also cell survival via the phosphorylation of MAP3K5 (apoptosis signal-related kinase). Phosphorylation of 'Ser-83' decreases MAP3K5 kinase activity stimulated by oxidative stress and thereby prevents apoptosis. AKT mediates insulin-stimulated protein synthesis by phosphorylating TSC2 at 'Ser-939' and 'Thr-1462', thereby activating mTORC1 signaling and leading to both phosphorylation of 4E-BP1 and in activation of RPS6KB1. AKT is involved in the phosphorylation of members of the FOXO factors (Forkhead family of transcription factors), leading to binding of 14-3-3 proteins and cytoplasmic localization. In particular, FOXO1 is phosphorylated at 'Thr-24', 'Ser-256' and 'Ser-319'. FOXO3 and FOXO4 are phosphorylated on equivalent sites. AKT has an important role in the regulation of NF-kappa-B-dependent gene transcription and positively regulates the activity of CREB1 (cyclic AMP (cAMP)-response element binding protein). The phosphorylation of CREB1 induces the binding of accessory proteins that are necessary for the transcription of pro-survival genes such as BCL2 and MCL1. AKT phosphorylates 'Ser-454' on ATP citrate lyase (ACLY), thereby potentially regulating ACLY activity and fatty acid synthesis. Activates the 3B isoform of cyclic nucleotide phosphodiesterase (PDE3B) via phosphorylation of 'Ser-273', resulting in reduced cyclic AMP levels and inhibition of lipolysis. Phosphorylates PIKFYVE on 'Ser-318', which results in increased PI(3)P-5 activity. The Rho GTPase-activating protein DLC1 is another substrate and its phosphorylation is implicated in the regulation cell proliferation and cell growth. AKT plays a role as key modulator of the AKT-mTOR signaling pathway controlling the tempo of the process of newborn neurons integration during adult neurogenesis, including correct neuron positioning, dendritic development and synapse formation. Signals downstream of phosphatidylinositol 3-kinase (PI(3)K) to mediate the effects of various growth factors such as platelet-derived growth factor (PDGF), epidermal growth factor (EGF), insulin and insulin-like growth factor I (IGF-I). AKT mediates the antiapoptotic effects of IGF-I. Essential for the SPATA13-mediated regulation of cell migration and adhesion assembly and disassembly. May be involved in the regulation of the placental development. Phosphorylates STK4/MST1 at 'Thr-120' and 'Thr-387' leading to inhibition of its: kinase activity, nuclear translocation, autophosphorylation and ability to phosphorylate FOXO3. Phosphorylates STK3/MST2 at 'Thr-117' and 'Thr-384' leading to inhibition of its: cleavage, kinase activity, autophosphorylation at Thr-180, binding to RASSF1 and nuclear translocation. Phosphorylates SRPK2 and enhances its kinase activity towards SRSF2 and ACIN1 and promotes its nuclear translocation. Phosphorylates RAF1 at 'Ser-259' and negatively regulates its activity. Phosphorylation of BAD stimulates its pro-apoptotic activity. Phosphorylates KAT6A at 'Thr-369' and this phosphorylation inhibits the interaction of KAT6A with PML and negatively regulates its acetylation activity towards p53/TP53.

Reactions it takes part in
PIP3 => akt murine thymoma viral oncogene homolog 1
akt murine thymoma viral oncogene homolog 1 => Bcl2-associated agonist of cell death
akt murine thymoma viral oncogene homolog 1 => Bcl2-associated agonist of cell death + Apoptosome-procaspase 9 complex + SMAD3-SMAD4-FOXO4 complex + Inhibitor of nuclear factor kappa-B kinase subunit alpha

Regulation
IP3 activates (+) [akt murine thymoma viral oncogene homolog 1:Vav 1 guanine nucleotide exchange factor]
PIP3 activates (+) akt murine thymoma viral oncogene homolog 1
akt murine thymoma viral oncogene homolog 1 inhibits (-) Apoptosome-procaspase 9 complex
akt murine thymoma viral oncogene homolog 1 inhibits (-) SMAD3-SMAD4-FOXO4 complex
akt murine thymoma viral oncogene homolog 1 activates (+) NF-kappa-B inhibitor alpha
akt murine thymoma viral oncogene homolog 1 activates (+) Inhibitor of nuclear factor kappa-B kinase subunit alpha